Relations of Homo sapiens ZNF580 in Comparative Toxicogenomics Database, through Pathway Commons
Gene-to-gene relations here were derived automatically, often by joining two papers through a shared chemical. They need not mean that one gene acts on the other.

ZNF580 has its expression controlled by INS [PMID 28628672].
ZNF580 is affected by 17beta-estradiol [PMID 31614463]; 3-isobutyl-1-methyl-7H-xanthine [PMID 28628672]; Resveratrol [PMID 23557933]; Selenium [PMID 19244175]; Vitamin E [PMID 19244175]; aflatoxin B1 [PMID 28458013]; benzo[a]pyrene [PMID 27901495]; benzo[a]pyrene diol epoxide I [PMID 19150397]; bisphenol F [PMID 28628672]; bortezomib [PMID 20977926]; butanal [PMID 26079696]; cobalt dichloride [PMID 19320972, 19376846]; dexamethasone [PMID 28628672]; diallyl trisulfide [PMID 34995734]; doxorubicin [PMID 29803840]; hydrogen peroxide [PMID 20044591]; indometacin [PMID 28628672]; methylarsonous acid [PMID 23487506]; quercetin [PMID 21632981]; rigosertib [PMID 22351695]; valproic acid [PMID 25979313].